RMTs methylate histone arginines

Organism: Homo sapiens
Source: Reactome R-HSA-3214858

Arginine methylation is a common post-translational modification; around 2% of arginine residues are methylated in rat liver nuclei (Boffa et al. 1977). Arginine can be methylated in 3 different ways: monomethylarginine (MMA); NG,NG-asymmetric dimethylarginine (ADMA) and NG,N'G-symmetric dimethylarginine (SDMA). The formation of MMA, ADMA and SDMA in mammalian cells is carried out by members of a family of nine protein arginine methyltransferases (PRMTs) (Bedford & Clarke 2009).
Type I, II and III PRMTs generate MMA on one of the two terminal guanidino nitrogen atoms. Subsequent generation of asymmetric dimethylarginine (ADMA) is catalysed by the type I enzymes PRMT1, PRMT2, PRMT3, co-activator-associated arginine methyltransferase 1 (CARM1), PRMT6 and PRMT8. Production of symmetric dimethylarginine (SDMA) is catalysed by the type II enzymes PRMT5 and PRMT7. On certain substrates, PRMT7 also functions as a type III enzyme, generating MMA only. PRMT9 activity has not been characterized. No known enzyme is capable of both ADMA and SDMA modifications. Arginine methylation is regarded as highly stable; no arginine demethylases are known (Yang & Bedford 2013).
Most PRMTs methylate glycine- and arginine-rich (GAR) motifs in their substrates (Boffa et al. 1977). CARM1 methylates a proline-, glycine- and methionine-rich (PGM) motif (Cheng et al. 2007). PRMT5 can dimethylate arginine residues in GAR and PGM motifs (Cheng et al. 2007, Branscombe et al. 2001).
PRMTs are widely expressed and are constitutively active as purified recombinant proteins. However, PRMT activity can be regulated through PTMs, association with regulatory proteins, subcellular compartmentalization and factors that affect enzyme-substrate interactions. The target sites of PRMTs are influenced by the presence of other PTMs on their substrates. The best characterized examples of this are for histones. Histone H3 lysine-19 acetylation (H3K18ac) primes the histone tail for asymmetric dimethylation at arginine-18 (H3R17me2a) by CARM1 (An et al. 2003, Daujat et al. 2002, Yue et al. 2007). H3 lysine-10 acetylation (H3K9ac) blocks arginine-9 symmetric dimethylation (H3R8me2s) by PRMT5 (Pal et al. 2004). H4R3me2a catalyzed by PRMT1 favours subsequent acetylation of the histone H4 tail (Huang et al. 2005). At the same time histone H4 lysine-5 acetylation (H4K5ac) makes the H4R3 motif a better substrate for PRMT5 compared with PRMT1, thereby moving the balance from an activating ADMA mark to a suppressive SDMA mark at the H4R3 motif (Feng et al. 2011). Finally methylation of Histone H3 on arginine-3 (H3R2me2a) by PRMT6 blocks methylation of H3 lysine-5 by the MLL complex (H3K4me3), and vice versa, methylation of H3K4me3 prevents H3R2me2a methylation (Guccione et al. 2007, Kirmizis et al. 2007, Hyllus et al. 2007).
N.B. The coordinates of post-translational modifications represented and described here follow UniProt standard practice whereby coordinates refer to the translated protein before any further processing. Histone literature typically refers to coordinates of the protein after the initiating methionine has been removed. Therefore the coordinates of post-translated residues in the Reactome database and described here are frequently +1 when compared with the literature.
References, PMID: 17898714, 23235912, 16103216, 19150423, 17218272, 15186775, 17898715, 18079182, 21502321, 15485929, 843361

Part of: Chromatin modifying enzymes

Steps, following the curated links (steps without a link are placed after those that make their inputs):

Step 1: CDK4 in CCND1:CDK4:PRMT5:WDR77 phosphorylates WDR77
Inputs: CCND1:CDK4:PRMT5:WDR77
Outputs: CCND1:CDK4:PRMT5:pT5-WDR77
Takes place in: nucleoplasm
Enzyme or catalyst: CCND1:CDK4:PRMT5:WDR77, cyclin-dependent protein serine/threonine kinase regulator activity (active unit: Cdk4) (EC 2.7.1)
Phosphorylation of WDR77 (MEP50) on threonine-5 by cyclin-dependent kinase 4 (CDK4), as part of the complex cyclin D1: CDK4:PRMT5:WDR77 enhances PRMT5:WDR77 methyltransferase activity, which triggers events associated with cyclin D1-dependent neoplastic growth (Aggarwal et al. 2011). Cyclin D1 is an allosteric regulator of CDK4 and CDK6, mediating growth factor-dependent G1-phase progression. Growth factor stimulation induces cyclin D1 expression, its association with CDK4 and nuclear accumulation during mid-G1. Active cyclin D1:CDK4 catalyzes the phosphorylation-dependent inactivation of retinoblastoma (RB) family proteins (Diehl 2002, Gladden & Diehl 2005). Following the G1/S transition, cyclin D1 accumulation is opposed by phosphorylation of threonine-286 (T286) by glycogen synthase kinase 3 beta (GSK3beta), which promotes cyclin D1 nuclear export (Alt et al. 2000).
Where:
  CCND1:CDK4:PRMT5:WDR77 = complex of Cdk4, CCND1, PRMT5:WDR77
  PRMT5:WDR77 = complex of WDR77, PRMT5
  CCND1:CDK4:PRMT5:pT5-WDR77 = complex of PRMT5:pT5-WDR77, Cdk4, CCND1
  PRMT5:pT5-WDR77 = complex of pT5-WDR77, PRMT5
  pT5-WDR77: with O-phospho-L-threonine at 5
References, PMID: 16163738, 12432268, 11124803, 20951943
Next: step 2, step 6, step 7

Step 2: COPRS binds CCND1:CDK4:PRMT5:pT5-WDR77
Inputs: COPRS + CCND1:CDK4:PRMT5:pT5-WDR77
Outputs: CCND1:CDK4:PRMT5:pT5-WDR77:COPRS
Takes place in: nucleoplasm
The histone-binding protein cooperator of PRMT5 (COPRS) guides PRMT5:WDR77 to methylate histone H4 arginine-4 (H4R3) rather than histone H3 arginine-9 (H3R8) (Lacroix et al. 2008).
Where:
  CCND1:CDK4:PRMT5:pT5-WDR77:COPRS = complex of COPRS, CCND1:CDK4:PRMT5:pT5-WDR77
References, PMID: 18404153
Next: step 3

Step 3: COPRS:CCND1:CDK4:PRMT5:pT5-WDR77 methylates arginine-4 of histone H4
Inputs: SAM + MeR4-HIST1H4, HIST1H4
Outputs: Me2sR4-HIST1H4, MeR4-HIST1H4 + SAH
Takes place in: nucleoplasm
Enzyme or catalyst: CCND1:CDK4:PRMT5:pT5-WDR77:COPRS, histone methyltransferase activity (active unit: PRMT5) (EC 2.1.1.354)
Activators (+): SWI/SNF chromatin remodelling complex:PRMT5:pT5-WDR77
PRMT5 can methylate histone H4 at arginine-4 (H4R3)and histone H2A at arginine-4 (H2AR3) (Pal et al. 2004). Symmetric dimethylation of histone H4 arginine-4 (H4R3me2s) by PRMT5 is required for subsequent DNA methylation. The histone-binding protein Cooperator of PRMT5 (COPRS) guides PRMT5:WDR77 to methylate histone H4 arginine-4 (H4R3) rather than histone H3 arginine-9 (H3R8) (Lacroix et al. 2008). H4R3me2s serves as a direct binding target for the DNA methyltransferase DNMT3A, which interacts through the ADD domain, which contains a PHD motif (Zhao et al. 2009).
Where:
  SAM = S-adenosyl-L-methionine zwitterion
  MeR4-HIST1H4, HIST1H4 = any of HIST1H4 (H4C1), MeR4-HIST1H4 (H4C1)
  MeR4-HIST1H4 (H4C1): with omega-N-methyl-L-arginine at 4
  Me2sR4-HIST1H4, MeR4-HIST1H4 = any of HIST1H4A (H4C1) {symmetric dimethyl-L-arginine at 4}, MeR4-HIST1H4 (H4C1)
  SAH = S-adenosyl-L-homocysteine zwitterion
  SWI/SNF chromatin remodelling complex:PRMT5:pT5-WDR77 = complex of SWI/SNF chromatin remodelling complex, PRMT5:pT5-WDR77
  SWI/SNF chromatin remodelling complex = complex of SWI/SNF additional components, SWI/SNF core components
  SWI/SNF additional components = any of ARID1A, ARID1B, ARID2, PBRM1, SMARCD1, SMARCD2, SMARCD3, SMARCE1, ACTL6A, ACTL6B
  SWI/SNF core components = complex of SMARCB1, SMARCC2, SMARCC1, SMARCA2,SMARCA4
  SMARCA2,SMARCA4 = any of SMARCA2, SMARCA4
References, PMID: 18404153, 19234465, 15485929
Next: step 4

Step 4: DNMT3A binds Me2sR4-HIST1H4
Inputs: HIST1H4A (H4C1) {symmetric dimethyl-L-arginine at 4} + DNMT3A
Outputs: Me2R4-HIST1H4:DNMT3A
Takes place in: nucleoplasm
H4R3me2s is a direct binding target for the DNA methyltransferase DNMT3A, which interacts through the ADD domain containing the PHD motif. Loss of the H4R3me2s mark through short hairpin RNA–mediated knockdown of PRMT5 leads to reduced DNMT3A binding, loss of DNA methylation and gene activation (Zhao et al. 2009).
Where:
  Me2R4-HIST1H4:DNMT3A = complex of HIST1H4A (H4C1) {symmetric dimethyl-L-arginine at 4}, DNMT3A
References, PMID: 19234465

Step 5: PRMT5:pT5-WDR77 methylates arginine-4 of histone H2A
Inputs: 2 SAM + Histone H2A
Outputs: Me2sR4-histone H2A + 2 SAH
Takes place in: nucleoplasm
Enzyme or catalyst: CCND1:CDK4:PRMT5:pT5-WDR77:COPRS, histone methyltransferase activity (active unit: PRMT5) (EC 2.1.1.354)
PRMT5 can methylate histone H2A at arginine-4 (H2AR3) (Pal et al. 2004). The histone-binding protein cooperator of PRMT5 (COPRS) guides PRMT5:WDR77 to methylate histone H4 arginine-4 (H4R3) rather than histone H3 arginine-9 (H3R8) (Lacroix et al. 2008) and may also be responsible for guiding PRMT5:WDR77 to methylate histone H2A arginine-4 (H2AR3).
Where:
  Histone H2A = any of Histone H2A-Bbd (H2AB1), HIST1H2AB (H2AC4), HIST1H2AJ, HIST1H2AD (H2AC7), HIST1H2AC (H2AC6), HIST2H2AA3, HIST2H2AC, H2AFJ (H2AJ), H2AFV (H2AZ2), H2AFX (H2AX)
  Me2sR4-histone H2A = any of Me2sR4-H2AFB1 (H2AB1), Me2sR4-HIST1H2AB (H2AC4), Histone H2A.e, Histone H2A.g (H2AC7), Histone H2A.l (H2AC6), Me2sR4-HIST2H2AA3, Me2sR4-HIST2H2AC, Me2sR4-H2AFX (H2AX), Me2sR4-HIST1H2AA (H2AC1), Me2sR4-HIST1H2AH
  Me2sR4-H2AFB1 (H2AB1): with symmetric dimethyl-L-arginine at 4
  Me2sR4-HIST1H2AB (H2AC4): with symmetric dimethyl-L-arginine at 4
  Histone H2A.e: with symmetric dimethyl-L-arginine at 4
  Histone H2A.g (H2AC7): with symmetric dimethyl-L-arginine at 4
  Histone H2A.l (H2AC6): with symmetric dimethyl-L-arginine at 4
  Me2sR4-HIST2H2AA3: with symmetric dimethyl-L-arginine at 4
  Me2sR4-HIST2H2AC: with symmetric dimethyl-L-arginine at 4
  Me2sR4-H2AFX (H2AX): with symmetric dimethyl-L-arginine at 4
  Me2sR4-HIST1H2AA (H2AC1): with symmetric dimethyl-L-arginine at 4
  Me2sR4-HIST1H2AH: with symmetric dimethyl-L-arginine at 4
References, PMID: 18404153, 15485929

Step 6: CCND1:CDK4:PRMT5:pT5-WDR77 methylates arginine-9 of histone H3
Inputs: SAM + Replicative histone H3
Outputs: MeR9-histone H3 + SAH
Takes place in: nucleoplasm
Enzyme or catalyst: CCND1:CDK4:PRMT5:pT5-WDR77, histone H3 methyltransferase activity (active unit: PRMT5)
Activators (+): SWI/SNF chromatin remodelling complex:PRMT5:pT5-WDR77
Histone H3 arginine-9 (H3R8) dimethylation is a PRMT5-specific mark (Pal et al. 2004) associated with gene silencing (Chen et al. 1999, Pal et al. 2004, 2007).
Where:
  Replicative histone H3 = any of HIST1H3A (H3C1), HIST2H3A (H3C15)
  MeR9-histone H3 = any of Histone H3a (H3C1) {omega-N-methyl-L-arginine at 9}, MeR9-HIST2H3A (H3C15)
  MeR9-HIST2H3A (H3C15): with omega-N-methyl-L-arginine at 9
References, PMID: 15485929, 10381882, 17627275

Step 7: CCND1:CDK4:PRMT5:pT5-WDR77 methylates MeR9-histone H3
Inputs: MeR9-histone H3 + SAM
Outputs: Me2sR9-histone H3 + SAH
Takes place in: nucleoplasm
Enzyme or catalyst: CCND1:CDK4:PRMT5:pT5-WDR77, histone H3 methyltransferase activity (active unit: PRMT5)
Histone H3 arginine-9 (H3R8) dimethylation is a PRMT5-specific mark (Pal et al. 2004) associated with gene silencing (Chen et al. 1999, Pal et al. 2004, 2007).
Where:
  Me2sR9-histone H3 = any of Histone H3a (H3C1) {symmetric dimethyl-L-arginine at 9}, HIST2H3C (H3C15) {symmetric dimethyl-L-arginine at 9}
References, PMID: 15485929, 10381882, 17627275

Step 8: PRMT5 is tyrosine phosphorylated by JAK2 V617F
Inputs: 3 ATP + PRMT5
Outputs: 3 ADP + p-Y297,304,307-PRMT5
Takes place in: nucleoplasm
Enzyme or catalyst: JAK2 V617F, protein tyrosine kinase activity (EC 2.7.10.2)
Tyrosine phosphorylation of PRMT5 can block WDR77 (MEP50) binding, which attenuates PRMT5 activity (Liu et al. 2011). The kinase JAK2 is constitutively activated by the mutation V617F, observed in most patients with non-chronic myelogenous leukemia (nCML) myeloproliferative neoplasms (MPNs) (Liu et al. 2011). JAK2 V617F can phosphorylate STAT5 in the absence of upstream signals, which confers cytokine-independent growth to Ba/F3 cells and induces a myeloproliferative disease in mouse models (Akada et al. 2010, Marty et al., 2010, Mullally et al. 2010). JAK2 V617F phosphorylates PRMT5 predominantly at tyrosines 297, 304, and 307, significantly reducing the activity-enhancing interaction between PRMT5 and WDR77 (MEP50) (Liu et al. 2011).
Where:
  p-Y297,304,307-PRMT5: with O4'-phospho-L-tyrosine at 297, O4'-phospho-L-tyrosine at 304, O4'-phospho-L-tyrosine at 307
References, PMID: 21316606, 20541703, 20472827, 20197548

Step 9: PRMT5 binds WDR77
Inputs: WDR77 + PRMT5
Outputs: PRMT5:WDR77
Takes place in: nucleoplasm
Inhibited by: p-Y297,304,307-PRMT5
In mammalian cells, PRMT5 is tightly bound by WDR77 (MEP50). This interaction is required for PRMT5 activity (Friesen et al. 2002). The structure of PRMT5 and WDR77 (MEP50) was determined, bound to an S-adenosylmethionine analog and a peptide substrate derived from histone H4. The structure reveals a hetero-octameric complex formation, with close interaction between the seven-bladed beta-propeller WDR77 (MEP50) and the N-terminal domain of human PRMT5 (Antonysamy et al. 2012, Ho et al. 2013) JAK2 mutation V617F casues JAK2 to be constitutively activated. One outcome is increased tyrosine phosphorylation of PRMT5. This phosphorylation inhibits the binding of PRMT5 to WDR77, which is an enhancer of PRMT5 methyltransferase activity.
References, PMID: 23451136, 23071334, 11756452

Step 10: PRMT5:WDR77, PRMT7 methylate arginine-3 of histone H3
Inputs: SAM + Replicative histone H3
Outputs: SAH + Me2sR3-histone H3
Takes place in: nucleoplasm
Enzyme or catalyst: PRMT5:pT5-WDR77, PRMT7, protein-arginine N-methyltransferase activity (EC 2.1.1)
Histone H3 is symmetrically dimethylated on arginine-3 by PRMT5 and PRMT7 (Migliori et al. 2012, Tsai et al. 2013). This excludes binding of RBBP7, a central component of the co-repressor complexes Sin3a, NURD and PRC2. Conversely Me2sR3-histone H3 enhances binding of WDR5, a common component of the coactivator complexes MLL, SET1A, SET1B, NLS1 and ATAC. The interaction of histone H3 with WDR5 distinguishes symmetric dimethylation of arginine-3 from asymmetric dimethylation, which inhibits the recruitment of WDR5 to chromatin (Guccione et al. 2007, Hyllus et al. 2007, Migliori et al. 2012).
Where:
  Me2sR3-histone H3 = any of Histone H3a (H3C1) {symmetric dimethyl-L-arginine at 3}, Histone H3.2 (H3C15) {symmetric dimethyl-L-arginine at 3}
  PRMT5:pT5-WDR77, PRMT7 = any of PRMT5:pT5-WDR77, PRMT7
References, PMID: 17898714, 23671120, 22231400, 18079182
Next: step 12

Step 11: RBBP7 binds histone H3
Inputs: Replicative histone H3 + RBBP7
Outputs: RBBP7:Replicative histone H3
Takes place in: nucleoplasm
Inhibited by: Me2sR3-histone H3
RBBP7, a central component of the co-repressor complexes Sin3a, NURD and PRC2, can bind histone H3 arginine-3 (H3R2). Symmetrical dimethylation of this residue excludes RBBP7 binding but enhances binding of WDR5, a common component of the coactivator complexes MLL, SET1A, SET1B, NLS1 and ATAC (Migliori et al. 2012).
Where:
  RBBP7:Replicative histone H3 = complex of Replicative histone H3, RBBP7
References, PMID: 22231400

Step 12: WDR5 binds Me2sR3-replicative histone H3
Inputs: Me2sR3-histone H3 + WDR5
Outputs: WDR5:Me2sR3-histone H3
Takes place in: nucleoplasm
Symmetric dimethylation of histone H3 arginine-3 (H3R2) enhances binding of WDR5, a component of the coactivator complexes MLL, SET1A, SET1B, NLS1 and ATAC (Migliori et al. 2012).
Where:
  WDR5:Me2sR3-histone H3 = complex of Me2sR3-histone H3, WDR5
References, PMID: 22231400

Step 13: PRMT1,PRMT6 methylate arginine-4 of histone H4
Inputs: HIST1H4 (H4C1) + SAM
Outputs: MeR4-HIST1H4 (H4C1) + SAH
Takes place in: nucleoplasm
Enzyme or catalyst: PRMT1,PRMT6, protein-arginine N-methyltransferase activity (EC 2.1.1)
PRMT1 (Wang et al. 2001, Strahl et al. 2001, Wagner et al. 2006) and PRMT6 (Hyllus et al. 2007) can asymmetrically dimethylate histone H4 at arginine-3 (H4R3me2a). This functions as a transcriptional activation mark that can result in either the recruitment of methyl-binding proteins or the deposition of other posttranslational marks. PRMT1 is the best studied. It is recruited to promoters by a number of different transcription factors (Bedford & Richard 2005). PRMT1-knockout mice die shortly after implantation (Pawlak et al. 2000). In vitro PRMT1 can also methylate histone H2A at arginine-3 (Strahl et al. 2001).
Where:
  PRMT1,PRMT6 = any of PRMT1, PRMT6
References, PMID: 11387442, 16861234, 18079182, 10848611, 15866169, 11448779

Step 14: PRMT1,PRMT6 methylate MeR4-HIST1H4
Inputs: MeR4-HIST1H4 (H4C1) + SAM
Outputs: SAH + HIST1H4A (H4C1) {asymmetric dimethyl-L-arginine at 4}
Takes place in: nucleoplasm
Enzyme or catalyst: PRMT1,PRMT6, protein-arginine N-methyltransferase activity (EC 2.1.1)
PRMT1 (Wang et al. 2001, Strahl et al. 2001, Wagner et al. 2006) and PRMT6 (Hyllus et al. 2007) can asymmetrically dimethylate histone H4 at arginine-3 (H4R3me2a). This functions as a transcriptional activation mark that can result in either the recruitment of methyl-binding proteins or the deposition of other posttranslational marks. PRMT1 is the best studied. It is recruited to promoters by a number of different transcription factors (Bedford & Richard 2005). PRMT1-knockout mice die shortly after implantation (Pawlak et al. 2000). In vitro PRMT1 can also methylate histone H2A at arginine-3 (Strahl et al. 2001).
References, PMID: 11387442, 16861234, 18079182, 10848611, 15866169, 11448779

Step 15: SWI/SNF chromatin remodelling complex enhances MEP50:PRMT5 methyltransferase activity
Inputs: SWI/SNF chromatin remodelling complex + PRMT5:pT5-WDR77
Outputs: SWI/SNF chromatin remodelling complex:PRMT5:pT5-WDR77
Takes place in: nucleoplasm
The hSWI/SNF chromatin remodelling complex can be found in association with PRMT5:WDR77, enhancing its methyltransferase activity towards histone substrates. Histone H3 arginine-9 (H3R8) and histone H4 arginine-4 (H4R3) are the preferred methylation sites of hSWI/SNF-associated PRMT5 (Pal et al. 2004).
SWI/SNF complexes are a family of ATP-dependent chromatin remodelling complexes involved in the activation and repression of gene transcription. They generate nucleosomes with altered positions, nucleosomes with DNA loops and nucleosomes that are capable of exchanging histone dimers or octamers (Racki & Narlikar 2008).
The core of the hSWI/SNF complex contains SMARCA4 (BRG1/BAF190A) or SMARCA2 (hBrm/BAF190B), SMARCC1 (BAF155), SMARCC2 (BAF170) and SMARCB1 (INI1) plus a variable number of additional subunits (Wang et al. 1996, Phelan et al. 1999, Reisman et al. 2009). SMARCA4 or SMARCA2 are the catalytic ATPase subunits. SMARCC1 and SMARCC2 are 62% identical to each other at the protein level (Wang et al. 1996). Loss of the SMARCB1 subunit (SWI/SNF-related matrix associated actin dependent regulator of chromatin B1) is a recurrent genetic characteristic of malignant rhabdoid tumor (MRT), a rare and aggressive pediatric cancer (Versteege et al. 1998, Biegel et al.1999). SMARCB1 mouse knockouts cause early embryonic lethality; heterozygous loss predisposes mice to MRT-like tumors (Klochendler-Yeivin et al. 2000, Roberts et al. 2000, Guidi et al. 2001). Actin and actin-related proteins found in hSWI/SNF complexes and are believed to facilitate nuclear matrix association (Zhao et al. 1998, Rando et al. 2002).
References, PMID: 9671307, 18339542, 11095756, 19234488, 11313485, 11880634, 15485929, 11263494, 10078207, 9892189, 8895581, 16568092, 9845365

Step 16: CARM1, PRMT6 methylate arginine-3 of histone H3
Inputs: MeR3-histone H3, Histone H3 + SAM
Outputs: SAH + Me2aR3-histone H3, MeR3-histone H3
Takes place in: nucleoplasm
Enzyme or catalyst: CARM1, PRMT6, protein-arginine N-methyltransferase activity (EC 2.1.1)
PRMT6 (Guccione et al. 2007, Hyllus et al. 2007) and CARM1 (PRMT4) (Schurter et al. 2001, Torres-Padilla et al. 2007) can methylate arginine-3 of histone H3 (H3R2). PRMT6 predominantly asymmetrically dimethylates H3R2 and is the major cellular H3R2 methyltransferase. It has higher activity toward the monomethylated form of the peptide than the unmethylated form (Hyllus et al. 2007).
Where:
  MeR3-histone H3, Histone H3 = any of MeR3-histone H3, Replicative histone H3
  MeR3-histone H3 = any of Histone H3a (H3C1) {omega-N-methyl-L-arginine at 3}, MeR3-HIST2H3A (H3C15)
  MeR3-HIST2H3A (H3C15): with omega-N-methyl-L-arginine at 3
  Me2aR3-histone H3, MeR3-histone H3 = any of MeR3-histone H3, Me2aR3-histone H3
  Me2aR3-histone H3 = any of Histone H3a (H3C1) {asymmetric dimethyl-L-arginine at 3}, Histone H3.2 (H3C15) {asymmetric dimethyl-L-arginine at 3}
  CARM1, PRMT6 = any of CARM1, PRMT6
References, PMID: 17898714, 18079182, 11341840, 17215844

Step 17: CARM1 methylates arginine-27 of histone H3
Inputs: SAM + MeR27-histone H3, Histone H3
Outputs: SAH + Me2aR27-histone H3, MeR27-histone H3
Takes place in: nucleoplasm
Enzyme or catalyst: CARM1, protein-arginine N-methyltransferase activity (EC 2.1.1)
Coactivator-associated arginine methyltransferase 1 (CARM1, PRMT4) methylates histone H3 at arginine-18 (H3R17) (Ma et al. 2001, Bauer et al. 2002) and to a lesser extent arginine-27 (H3R26) (Schurter et al. 2001, Bauer et al. 2002). In vitro it can also methylate arginine-3, and one or more of four arginines (129/130/132/135) at the C-terminus (Schurter et al. 2001).
Where:
  MeR27-histone H3, Histone H3 = any of MeR27-replicative histone H3, Replicative histone H3
  MeR27-replicative histone H3 = any of Histone H3a (H3C1) {omega-N-methyl-L-arginine at 27}, MeR27-HIST2H3A (H3C15)
  MeR27-HIST2H3A (H3C15): with omega-N-methyl-L-arginine at 27
  Me2aR27-histone H3, MeR27-histone H3 = any of Me2aR-histone H3, MeR27-replicative histone H3
  Me2aR-histone H3 = any of Histone H3a (H3C1) {asymmetric dimethyl-L-arginine at 27}, HIST2H3C (H3C15) {asymmetric dimethyl-L-arginine at 27}
References, PMID: 11747826, 11341840, 11751582

Step 18: PRMT6 methylates arginine-4 of histone H2A
Inputs: MeR4-histone H2A, Histone H2A + SAM
Outputs: SAH + Me2aR4-histone H2A, MeR4-histone H2A
Takes place in: nucleoplasm
Enzyme or catalyst: PRMT6, protein-arginine N-methyltransferase activity (EC 2.1.1)
PRMT6 is the predominant in vivo methylator of H3R2 (Hyllus et al. 2007, Guccione et al. 2007) and in addition able to methylate arginine-4 of histone H4 (R3H4) and arginine-4 of histone H2A (R3H2A) (Hyllus et al. 2007).
Where:
  MeR4-histone H2A, Histone H2A = any of Histone H2A, MeR4-histone H2A
  MeR4-histone H2A = any of MeR4-histone HIST1H2A, MeR4-histone HIST2H2A, MeR4-HIST3H2A
  MeR4-histone HIST1H2A = any of MeR4-HIST1H2AA (H2AC1), MeR4-HIST1H2AB (H2AC4), MeR4-HIST1H2AC (H2AC6), MeR4-HIST1H2AD (H2AC7), MeR4-HIST1H2AG, MeR4-HIST1H2AH, MeR4-HIST1H2AJ
  MeR4-HIST1H2AA (H2AC1): with omega-N-methyl-L-arginine at 4
  MeR4-HIST1H2AB (H2AC4): with omega-N-methyl-L-arginine at 4
  MeR4-HIST1H2AC (H2AC6): with omega-N-methyl-L-arginine at 4
  MeR4-HIST1H2AD (H2AC7): with omega-N-methyl-L-arginine at 4
  MeR4-HIST1H2AG: with omega-N-methyl-L-arginine at 4
  MeR4-HIST1H2AH: with omega-N-methyl-L-arginine at 4
  MeR4-HIST1H2AJ: with omega-N-methyl-L-arginine at 4
  MeR4-histone HIST2H2A = any of MeR4-HIST2H2AA3, MeR4-HIST2H2AB, MeR4-HIST2H2AC
  MeR4-HIST2H2AA3: with omega-N-methyl-L-arginine at 4
  MeR4-HIST2H2AB: with omega-N-methyl-L-arginine at 4
  MeR4-HIST2H2AC: with omega-N-methyl-L-arginine at 4
  MeR4-HIST3H2A: with omega-N-methyl-L-arginine at 4
  Me2aR4-histone H2A, MeR4-histone H2A = any of MeR4-histone H2A, Me2aR4-histone H2A
  Me2aR4-histone H2A = any of Me2aR4-histone HIST1H2A, Me2aR4-histone HIST2H2A, Me2aR4-HIST3H2A
  Me2aR4-histone HIST1H2A = any of Me2aR4-HIST1H2AA (H2AC1), Me2aR4-HIST1H2AB (H2AC4), Me2aR4-HIST1H2AC (H2AC6), Me2aR4-HIST1H2AD (H2AC7), Me2aR4-HIST1H2AG, Me2aR4-HIST1H2AH, Me2aR4-HIST1H2AJ
  Me2aR4-HIST1H2AA (H2AC1): with asymmetric dimethyl-L-arginine at 4
  Me2aR4-HIST1H2AB (H2AC4): with asymmetric dimethyl-L-arginine at 4
  Me2aR4-HIST1H2AC (H2AC6): with asymmetric dimethyl-L-arginine at 4
  Me2aR4-HIST1H2AD (H2AC7): with asymmetric dimethyl-L-arginine at 4
  Me2aR4-HIST1H2AG: with asymmetric dimethyl-L-arginine at 4
  Me2aR4-HIST1H2AH: with asymmetric dimethyl-L-arginine at 4
  Me2aR4-HIST1H2AJ: with asymmetric dimethyl-L-arginine at 4
  Me2aR4-histone HIST2H2A = any of Me2aR4-HIST2H2AA3, Me2aR4-HIST2H2AB, Me2aR4-HIST2H2AC
  Me2aR4-HIST2H2AA3: with asymmetric dimethyl-L-arginine at 4
  Me2aR4-HIST2H2AB: with asymmetric dimethyl-L-arginine at 4
  Me2aR4-HIST2H2AC: with asymmetric dimethyl-L-arginine at 4
  Me2aR4-HIST3H2A: with asymmetric dimethyl-L-arginine at 4
References, PMID: 17898714, 18079182

Step 19: PRMT3 transfers 3xCH3 from 3xAdoMet to RPS2
Inputs: RPS2(1-293) + 2 SAM
Outputs: Me2aR-RPS2 + 2 SAH
Takes place in: cytosol
Enzyme or catalyst: PRMT3, protein-arginine N-methyltransferase activity (EC 2.1.1)
Protein arginine methyltransferase 3 (PRMT3) is a cytosolic enzyme that catalyzes the formation of omega-mono- or asymmetric dimethylarginine (Tang et al. 1998). It has a unique substrate binding N-terminal C2H2 Zn finger domain and a catalytic C-terminal domain that is homologous to other PRMTs (Zhang et al. 2000). PRMT3 associates with ribosomes in the cytosol, which contain its main in vivo substrate, the small ribosomal subunit Ribosomal protein S2 (RPS2). PRMT3 methylates arginines in the RG-rich N-terminal tail of RPS2 forming asymmetric dimethylarginines (Swiercz et al. 2005). Prmt3–null mice show developmental delay during embryogenesis and have embryos that are markedly smaller than wt , though size at birth is normal suggesting that PRMT3 loss can be compensated for in most cell types but may not be in under conditions that demand extremely fast protein synthesis (Swiercz et al. 2007).
Where:
  Me2aR-RPS2: with asymmetric dimethyl-L-arginine
References, PMID: 15473865, 17439947, 9642256, 10899106

Step 20: CARM1 methylates arginine-18 of histone H3
Inputs: SAM + MeR18-histone H3, Histone H3
Outputs: SAH + Me2aR18-histone H3, MeR18-histone H3
Takes place in: nucleoplasm
Enzyme or catalyst: CARM1, protein-arginine N-methyltransferase activity (EC 2.1.1)
Coactivator-associated arginine methyltransferase 1 (CARM1, PRMT4) predominantly methylates histone H3 at arginine-18 (H3R17) (Ma et al. 2001, Bauer et al. 2002) and to a lesser extent arginine-27 (H3R26) (Schurter et al. 2001, Bauer et al. 2002). In vitro it can also methylate arginine-3, and one or more of four arginines (129/130/132/135) at the C-terminus (Schurter et al. 2001).
Where:
  MeR18-histone H3, Histone H3 = any of MeR18-histone H3, Replicative histone H3
  MeR18-histone H3 = any of Histone H3a (H3C1) {omega-N-methyl-L-arginine at 18}, MeR18-HIST2H3A (H3C15)
  MeR18-HIST2H3A (H3C15): with omega-N-methyl-L-arginine at 18
  Me2aR18-histone H3, MeR18-histone H3 = any of Me2aR18-histone H3, MeR18-histone H3
  Me2aR18-histone H3 = any of Histone H3a (H3C1) {asymmetric dimethyl-L-arginine at 18}, HIST2H3C (H3C15) {asymmetric dimethyl-L-arginine at 18}
References, PMID: 11747826, 11341840, 11751582

Step 21: PRMT1 methylates arginine-12 of histone H2A
Inputs: SAM + MeR12-histone H2A, Histone H2A
Outputs: SAH + Me2aR12-histone H2A, MeR12-histone H2A
Takes place in: nucleoplasm
Enzyme or catalyst: PRMT1, protein-arginine N-methyltransferase activity (EC 2.1.1)
PRMT1 is able to methylate histone H2A at arginine-12 (H2AR11) (Waldmann et al. 2011).
Where:
  MeR12-histone H2A, Histone H2A = any of Histone H2A, MeR12-histone H2A
  MeR12-histone H2A = any of MeR12-histone HIST H2A, MeR12-histone HIST2H2A, MeR12-HIST3H2A
  MeR12-histone HIST H2A = any of MeR12-HIST1H2AA (H2AC1), MeR12-HIST1H2AB (H2AC4), MeR12-HIST1H2AC (H2AC6), MeR12-HIST1H2AD (H2AC7), MeR12-HIST1H2AG, MeR12-HIST1H2AH, MeR12-HIST1H2AJ
  MeR12-HIST1H2AA (H2AC1): with omega-N-methyl-L-arginine at 12
  MeR12-HIST1H2AB (H2AC4): with omega-N-methyl-L-arginine at 12
  MeR12-HIST1H2AC (H2AC6): with omega-N-methyl-L-arginine at 12
  MeR12-HIST1H2AD (H2AC7): with omega-N-methyl-L-arginine at 12
  MeR12-HIST1H2AG: with omega-N-methyl-L-arginine at 12
  MeR12-HIST1H2AH: with omega-N-methyl-L-arginine at 12
  MeR12-HIST1H2AJ: with omega-N-methyl-L-arginine at 12
  MeR12-histone HIST2H2A = any of MeR12-HIST2H2AA3, MeR12-HIST2H2AB, MeR12-HIST2H2AC
  MeR12-HIST2H2AA3: with omega-N-methyl-L-arginine at 12
  MeR12-HIST2H2AB: with omega-N-methyl-L-arginine at 12
  MeR12-HIST2H2AC: with omega-N-methyl-L-arginine at 12
  MeR12-HIST3H2A: with omega-N-methyl-L-arginine at 12
  Me2aR12-histone H2A, MeR12-histone H2A = any of MeR12-histone H2A, Me2aR12-histone H2A
  Me2aR12-histone H2A = any of Me2aR12-histone HIST1H2A, Me2aR12-histone HIST2H2A, Me2aR12-HIST3H2A
  Me2aR12-histone HIST1H2A = any of Me2aR12-HIST1H2AA (H2AC1), Me2aR12-HIST1H2AB (H2AC4), Me2aR12-HIST1H2AC (H2AC6), Me2aR12-HIST1H2AD (H2AC7), Me2aR12-HIST1H2AG, Me2aR12-HIST1H2AH, Me2aR12-HIST1H2AJ
  Me2aR12-HIST1H2AA (H2AC1): with asymmetric dimethyl-L-arginine at 12
  Me2aR12-HIST1H2AB (H2AC4): with asymmetric dimethyl-L-arginine at 12
  Me2aR12-HIST1H2AC (H2AC6): with asymmetric dimethyl-L-arginine at 12
  Me2aR12-HIST1H2AD (H2AC7): with asymmetric dimethyl-L-arginine at 12
  Me2aR12-HIST1H2AG: with asymmetric dimethyl-L-arginine at 12
  Me2aR12-HIST1H2AH: with asymmetric dimethyl-L-arginine at 12
  Me2aR12-HIST1H2AJ: with asymmetric dimethyl-L-arginine at 12
  Me2aR12-histone HIST2H2A = any of Me2aR12-HIST2H2AA3, Me2aR12-HIST2H2AB, Me2aR12-HIST2H2AC
  Me2aR12-HIST2H2AA3: with asymmetric dimethyl-L-arginine at 12
  Me2aR12-HIST2H2AB: with asymmetric dimethyl-L-arginine at 12
  Me2aR12-HIST2H2AC: with asymmetric dimethyl-L-arginine at 12
  Me2aR12-HIST3H2A: with asymmetric dimethyl-L-arginine at 12
References, PMID: 21774791

Step 22: PRMT6 methylates histone H2A arginine-30 (H2AR29)
Inputs: MeR30-histone H2A, Histone H2A + SAM
Outputs: SAH + Me2aR30-histone H2A, MeR30-histone H2A
Takes place in: nucleoplasm
Enzyme or catalyst: PRMT6, protein-arginine N-methyltransferase activity (EC 2.1.1)
PRMT6 methylates histone H2A at arginine-30 (H2AR29). Dimethylation of H2AR29 is specifically enriched at genes repressed by PRMT6, indicating a role for this mark in gene silencing (Waldmann et al. 2011).
Where:
  MeR30-histone H2A, Histone H2A = any of Histone H2A, MeR30-histone H2A
  MeR30-histone H2A = any of MeR30-histone HIST1H2A, MeR30-histone HIST2H2A, MeR30-HIST3H2A
  MeR30-histone HIST1H2A = any of MeR30-HIST1H2AA (H2AC1), MeR30-HIST1H2AB (H2AC4), MeR30-HIST1H2AC (H2AC6), MeR30-HIST1H2AD (H2AC7), MeR30-HIST1H2AG, MeR30-HIST1H2AH, MeR30-HIST1H2AJ
  MeR30-HIST1H2AA (H2AC1): with omega-N-methyl-L-arginine at 30
  MeR30-HIST1H2AB (H2AC4): with omega-N-methyl-L-arginine at 30
  MeR30-HIST1H2AC (H2AC6): with omega-N-methyl-L-arginine at 30
  MeR30-HIST1H2AD (H2AC7): with omega-N-methyl-L-arginine at 30
  MeR30-HIST1H2AG: with omega-N-methyl-L-arginine at 30
  MeR30-HIST1H2AH: with omega-N-methyl-L-arginine at 30
  MeR30-HIST1H2AJ: with omega-N-methyl-L-arginine at 30
  MeR30-histone HIST2H2A = any of MeR30-HIST2H2AA3, MeR30-HIST2H2AB, MeR30-HIST2H2AC
  MeR30-HIST2H2AA3: with omega-N-methyl-L-arginine at 30
  MeR30-HIST2H2AB: with omega-N-methyl-L-arginine at 30
  MeR30-HIST2H2AC: with omega-N-methyl-L-arginine at 30
  MeR30-HIST3H2A: with omega-N-methyl-L-arginine at 30
  Me2aR30-histone H2A, MeR30-histone H2A = any of MeR30-histone H2A, Me2aR30-histone H2A
  Me2aR30-histone H2A = any of Me2aR30-histone HIST1H2A, Me2aR30-histone HIST2H2A, Me2aR30-HIST3H2A
  Me2aR30-histone HIST1H2A = any of Me2aR30-HIST1H2AA (H2AC1), Me2aR30-HIST1H2AB (H2AC4), Me2aR30-HIST1H2AC (H2AC6), Me2aR30-HIST1H2AD (H2AC7), Me2aR30-HIST1H2AG, Me2aR30-HIST1H2AH, Me2aR30-HIST1H2AJ
  Me2aR30-HIST1H2AA (H2AC1): with asymmetric dimethyl-L-arginine at 30
  Me2aR30-HIST1H2AB (H2AC4): with asymmetric dimethyl-L-arginine at 30
  Me2aR30-HIST1H2AC (H2AC6): with asymmetric dimethyl-L-arginine at 30
  Me2aR30-HIST1H2AD (H2AC7): with asymmetric dimethyl-L-arginine at 30
  Me2aR30-HIST1H2AG: with asymmetric dimethyl-L-arginine at 30
  Me2aR30-HIST1H2AH: with asymmetric dimethyl-L-arginine at 30
  Me2aR30-HIST1H2AJ: with asymmetric dimethyl-L-arginine at 30
  Me2aR30-histone HIST2H2A = any of Me2aR30-HIST2H2AA3, Me2aR30-HIST2H2AB, Me2aR30-HIST2H2AC
  Me2aR30-HIST2H2AA3: with asymmetric dimethyl-L-arginine at 30
  Me2aR30-HIST2H2AB: with asymmetric dimethyl-L-arginine at 30
  Me2aR30-HIST2H2AC: with asymmetric dimethyl-L-arginine at 30
  Me2aR30-HIST3H2A: with asymmetric dimethyl-L-arginine at 30
References, PMID: 21774791

Participating genes (48): ACTL6A, ACTL6B, ARID1A, ARID1B, ARID2, CARM1, CCND1, CDK4, COPRS, DNMT3A, H2AB1, H2AC1, H2AC11, H2AC12, H2AC14, H2AC18, H2AC20, H2AC21, H2AC25, H2AC4, H2AC6, H2AC7, H2AJ, H2AX, H2AZ2, H3C1, H3C15, H4C1, JAK2, PBRM1, PRMT1, PRMT3, PRMT5, PRMT6, PRMT7, RBBP7, RPS2, SMARCA2, SMARCA4, SMARCB1, SMARCC1, SMARCC2, SMARCD1, SMARCD2, SMARCD3, SMARCE1, WDR5, WDR77